# 5'-nucleotidase

Organism: Danio rerio

## Reactions catalysed
nicotinate β-D-ribonucleotide + Water => Nicotinate D-ribonucleoside + Phosphate
Nicotinamide ribotide + Water => Nicotinamide riboside + Phosphate

## Subunits
Cytosolic 5'-nucleotidase 3 (nt5c3, UniProt Q7SYN4), EC 3.1.3.5. Can act both as nucleotidase and as phosphotransferase.
5'-nucleotidase, cytosolic IIa (nt5c2a, UniProt E7FC21)
5'-nucleotidase, cytosolic IIb (nt5c2b, UniProt F1QAK5)
5'-nucleotidase, cytosolic IB b (nt5c1bb, UniProt F1QI68)
5'-nucleotidase, cytosolic IAa (UniProt B3DJ73)
Zgc:163054 protein (nt5c1ba, UniProt A4QP92)
5'-nucleotidase, cytosolic IAb (nt5c1ab, UniProt E7F409)